Pathway figure: PARP12 provides a checkpoint for apoptosis and necroptosis and IFN responses
Paper: PARP12-mediated mono-ADP-ribosylation as a checkpoint for necroptosis and apoptosis. Xin Huang, et al. Proc Natl Acad Sci U S A. 2025 Jun 9;122(24). PMC12184365, F8
Possible Homo sapiens genes, matched automatically to the figure's text: PARP12, IFNG, RIPK1, FADD, RIPK3, ZBP1
Possible Mus musculus genes, matched automatically to the figure's text: Parp12, Ifng, Ripk1, Fadd, Ripk3, Zbp1, Casp1, lla

Caption: PARP12 provides a checkpoint for apoptosis and necroptosis and IFN responses. PARP12 mediated MARylation of RIPK1 restricts its interaction with FADD/caspase-8, thereby reducing TNFα-induced apoptosis. Under caspase-deficient condition, PARP12-mediated MARylation of RIPK1 and RIPK3 facilitates their interaction and the formation of complex IIb, thereby promoting necroptosis induced by TNFα or IFNγ. In the IFN pathway, PARP12 negatively regulates the expression of a subset of ISGs involved in the antiviral response, such as ZBP1, in a RIPK1-dependent manner
